Lenacil: biotransformation pathway (enviPath, EAWAG-SOIL)

The main degradation pathways involved oxidation of the cyclopentapyrimidine moiety to IN-KF313 (3-cyclohexyl-6,7-dihydro-7-1H-cyclopentapryrimidine-2,4,5(3H)-trione) and oxidation of the cyclohexane moiety to IN-KE121 followed by oxidation of both degradates to carbon dioxide. The major degradation product metabolite IN-KF313 reached maximum level of 14.7% AR after 14 days; Metabolite IN-KE121 reached maximum level of 13.9% AR after 14 days. Polar components were found up to 11.9% of the applied radioactivity.